Organism: Arabidopsis thaliana
Source: PlantGSEA

Genes (127):
- AT5G65530 (Protein kinase superfamily protein)
- AT1G44970 (Peroxidase superfamily protein)
- AT5G62420 (NAD(P)-linked oxidoreductase superfamily protein)
- AT4G35210 (carrier protein (DUF241))
- AT1G71740 (nucleolar protein)
- AT1G72430 (SAUR-like auxin-responsive protein family)
- AT3G14280 (LL-diaminopimelate aminotransferase)
- PGL4 (6-phosphogluconolactonase 4)
- AT1G02360 (Chitinase family protein)
- LAC3 (laccase 3)
- CASP5 (Uncharacterized protein family (UPF0497))
- ADF8 (actin depolymerizing factor 8)
- AGAL2 (alpha-galactosidase 2)
- PSBQA (photosystem II subunit QA)
- PGSIP3 (plant glycogenin-like starch initiation protein 3)
- AT4G20820 (FAD-binding Berberine family protein)
- AT4G37250 (Leucine-rich repeat protein kinase family protein)
- PERK14 (Protein kinase superfamily protein)
- AT5G10770 (Eukaryotic aspartyl protease family protein)
- AT2G21180 (uncharacterized protein)
- AT1G64380 (Integrase-type DNA-binding superfamily protein)
- AT1G72120 (Major facilitator superfamily protein)
- UGT75B2 (UDP-glucosyl transferase 75B2)
- AT3G18170 (Glycosyltransferase family 61 protein)
- AT4G11190 (Disease resistance-responsive (dirigent-like protein) family protein)
- AT5G25820 (Exostosin family protein)
- AT2G36410 (transcriptional activator (DUF662))
- AT3G19320 (Leucine-rich repeat (LRR) family protein)
- AT4G16400 (uncharacterized protein)
- AT5G45480 (transmembrane protein, putative (DUF594))
- AT3G52920 (transcriptional activator (DUF662))
- AT1G24440 (RING/U-box superfamily protein)
- AT1G51850 (Leucine-rich repeat protein kinase family protein)
- AT5G43150 (elongation factor)
- AT5G42830 (HXXXD-type acyl-transferase family protein)
- AT5G66390 (Peroxidase superfamily protein)
- AT3G22570 (Bifunctional inhibitor/lipid-transfer protein/seed storage 2S albumin superfamily protein)
- CASP4 (Uncharacterized protein family (UPF0497))
- PSAK (photosystem I subunit K)
- CER4 (Jojoba acyl CoA reductase-related male sterility protein)
- RABA1e (RAB GTPase homolog A1E)
- HCHIB (basic chitinase)
- PER64 (Peroxidase superfamily protein)
- LSH6 (LIGHT-DEPENDENT SHORT HYPOCOTYLS-like protein (DUF640))
- RALFL32 (ralf-like 32)
- AT1G66460 (Protein kinase superfamily protein)
- AT2G43590 (Chitinase family protein)
- AT4G14380 (cotton fiber protein)
- BIA1 (HXXXD-type acyl-transferase family protein)
- AT3G51330 (Eukaryotic aspartyl protease family protein)
- EXO70H1 (exocyst subunit exo70 family protein H1)
- AT1G33055 (uncharacterized protein)
- AT2G17710 (Big1)
- AT3G46400 (Leucine-rich repeat protein kinase family protein)
- ZFP5 (zinc finger protein 5)
- GulLO3 (D-arabinono-1,4-lactone oxidase family protein)
- AT3G52070 (RNA/RNP complex-1-interacting phosphatase)
- AT3G13650 (Disease resistance-responsive (dirigent-like protein) family protein)
- AT3G13910 (hypothetical protein (DUF3511))
- RGF7 (root meristem growth factor-like protein)
- TRM14 (Phosphatidylinositol N-acetyglucosaminlytransferase subunit P-like protein)
- AT5G14330 (uncharacterized protein)
- GRXS13 (Glutaredoxin family protein)
- AT5G35580 (Protein kinase superfamily protein)
- AT4G02090 (multidrug resistance protein ABC transporter family protein)
- AT5G53320 (Leucine-rich repeat protein kinase family protein)
- AT5G67430 (Acyl-CoA N-acyltransferases (NAT) superfamily protein)
- AT4G22640 (Bifunctional inhibitor/lipid-transfer protein/seed storage 2S albumin superfamily protein)
- MYB36 (myb domain protein 36)
- ALD1 (AGD2-like defense response protein 1)
- AT2G39430 (Disease resistance-responsive (dirigent-like protein) family protein)
- UCC1 (uclacyanin 1)
- AT2G22620 (Rhamnogalacturonate lyase family protein)
- KCS5 (3-ketoacyl-CoA synthase 5)
- MAP70-5 (microtubule-associated proteins 70-5)
- AT1G61590 (Protein kinase superfamily protein)
- DRT112 (Cupredoxin superfamily protein)
- AT1G30750 (TPRXL)
- IAMT1 (IAA carboxylmethyltransferase 1)
- AT2G21100 (Disease resistance-responsive (dirigent-like protein) family protein)
- AIR1 (Auxin-Induced in Root cultures 1)
- AT3G17130 (Plant invertase/pectin methylesterase inhibitor superfamily protein)
- AT1G17090 (uncharacterized protein)
- AT2G39530 (Uncharacterized protein family (UPF0497))
- AT3G18450 (PLAC8 family protein)
- RALF1 (rapid alkalinization factor 1)
- CML42 (calmodulin like 42)
- PGSIP5 (plant glycogenin-like starch initiation protein 5)
- MES1 (methyl esterase 1)
- AT1G30990 (Polyketide cyclase/dehydrase and lipid transport superfamily protein)
- CP12-3 (CP12 domain-containing protein 3)
- WRKY54 (WRKY DNA-binding protein 54)
- AT3G46760 (Protein kinase superfamily protein)
- MEE62 (Leucine-rich repeat protein kinase family protein)
- AT4G05170 (basic helix-loop-helix (bHLH) DNA-binding superfamily protein)
- AGP13 (arabinogalactan protein 13)
- AT5G19970 (GRAS family transcription factor family protein)
- AT3G21340 (Leucine-rich repeat protein kinase family protein)
- ESB1 (Disease resistance-responsive (dirigent-like protein) family protein)
- AT2G39410 (alpha/beta-Hydrolases superfamily protein)
- XTH17 (xyloglucan endotransglucosylase/hydrolase 17)
- AT5G05250 (uncharacterized protein)
- AT4G33730 (CAP (Cysteine-rich secretory proteins, Antigen 5, and Pathogenesis-related 1 protein) superfamily protein)
- DIR6 (Disease resistance-responsive (dirigent-like protein) family protein)
- AT3G22600 (Bifunctional inhibitor/lipid-transfer protein/seed storage 2S albumin superfamily protein)
- AT3G22620 (Bifunctional inhibitor/lipid-transfer protein/seed storage 2S albumin superfamily protein)
- BHLH101 (basic helix-loop-helix (bHLH) DNA-binding superfamily protein)
- AT4G17215 (Pollen Ole e 1 allergen and extensin family protein)
- AT2G21820 (seed maturation protein)
- PRR1 (pinoresinol reductase 1)
- AT1G72230 (Cupredoxin superfamily protein)
- GH9B17 (glycosyl hydrolase 9B17)
- RALFL27 (ralf-like 27)
- AT5G17820 (Peroxidase superfamily protein)
- CASP3 (Uncharacterized protein family (UPF0497))
- CASP1 (Uncharacterized protein family (UPF0497))
- CASP2 (Uncharacterized protein family (UPF0497))
- AT2G29995 (PSY3-like protein)
- AT5G03320 (Protein kinase superfamily protein)
- AT5G57785 (uncharacterized protein)
- OPT3 (oligopeptide transporter)
- CRCK1 (calmodulin-binding receptor-like cytoplasmic kinase 1)
- AT1G12080 (Vacuolar calcium-binding protein-like protein)
- NRT1.1 (nitrate transporter 1.1)
- bHLH39 (basic helix-loop-helix (bHLH) DNA-binding superfamily protein)
- AT3G50140 (transmembrane protein, putative (DUF247))
- AT2G44010 (uncharacterized protein)

Significant up-regulation in COR of radial  in response to iron-deprivation (Table S2 PubmedID:18436742)

Gene list: DINNENY_COR-RADIAL_FE-DEPRIVATION_UP
Little is known about the way developmental cues affect how cells interpret their environment. We characterized the transcriptional response to high salinity of different cell layers and developmental stages of the Arabidopsis root and found that transcriptional responses are highly constrained by developmental parameters. These transcriptional changes lead to the differential regulation of specific biological functions in subsets of cell layers, several of which correspond to observable physiological changes. We showed that known stress pathways primarily control semiubiquitous responses and used mutants that disrupt epidermal patterning to reveal cell-layer¨Cspecific and inter¨Ccell-layer effects. By performing a similar analysis using iron deprivation, we identified common cell-type¨Cspecific stress responses and revealed the crucial role the environment plays in defining the transcriptional outcome of cell-fate decisions
Authors: Liming Lai and Xijin Ge
Collection: Literature
